A KEGG ortholog group

Diseases:
- TARP syndrome (H00943)

Functional classification:
- KEGG Orthology (KO) > Brite Hierarchies > Protein families: genetic information processing > Spliceosome
- Spliceosome > Complex A > Other components > Complex A specific factors

The ortholog described above: RNA-binding protein 5/10
KEGG ortholog K13094
Symbol: RBM5_10

Genes in model organisms:
- Homo sapiens (human): RBM5, RBM10
- Mus musculus (house mouse): Rbm10, Gm15455, Rbm5
- Drosophila melanogaster (fruit fly): CG4887, CG4896
- Caenorhabditis elegans (nematode): rbm-5
- Arabidopsis thaliana (thale cress): SUA
- Rattus norvegicus (rat): Rbm5, Rbm10
- Danio rerio (zebrafish): rbm5
- Oryza sativa japonica (Japanese rice): 4328422

References:
- Fushimi K et al. Up-regulation of the proapoptotic caspase 2 splicing isoform by a candidate tumor suppressor, RBM5. Proc Natl Acad Sci U S A 105:15708-13 (2008) doi:10.1073/pnas.0805569105
- Inoue A et al. S1-1 nuclear domains: characterization and dynamics as a function of transcriptional activity. Biol Cell 100:523-35 (2008) doi:10.1042/BC20070142
